Pathway figure: Kinetics overcome thermodynamics in primitive analogs of the reverse tricarboxylic acid cycle
Paper: Kinetics overcome thermodynamics in primitive analogs of the reverse tricarboxylic acid cycle. Vignesh Sathyaseelan, et al. Chem Sci. 2026 Feb 4;17(12). PMC12869705, F1

Caption: Overview of the methodology and nomenclature used for generating the rTCA reaction network. (a) Illustration of the key steps and species involved in the uncatalyzed rTCA cycle, with green arrows indicating the forward direction of carbon fixation, red arrows indicating kinetically competitive pathways that do not support fixation, and blue arrows indicating possible cycles running parallel to the uncatalyzed rTCA cycle. (b) Each circle represents a molecular species present in and around the rTCA chemical space. Black lines connect reactant–product pairs with localized transition states (TS), while grey lines denote the absence of a localized TS. Green circles correspond to species that are part of the rTCA cycle. Red circles represent outward flux from the cycle. Blue circles connected by curved arrows depict molecular species that reconnect outward flux back into the cycle or form new parallel cycles in chemical space. (c) The chemical structures of a subset of the break 2 form 2 enumeration of a molecular species in the main rTCA cycle are shown to demonstrate main cycle, off-target, and potential parallel cycle species. All off-target products are considered as potential parallel cycle species and reactions are tried to be converged, but only one product is shaded in blue to help the reader distinguish between a parallel cycle species and an off-target species
